Reaction: 3-O-(beta-D-xylosyl)-L-seryl-[protein] (MNXM1090478) + UDP (MNXM1102128) = L-seryl-[protein] (MNXM1091328) + UDP-alpha-D-xylose (MNXM1363954)
Not balanced or not checked.
Compounds:
- 3-O-(beta-D-xylosyl)-L-seryl-[protein] (MNXM1090478; rheaG:12567)
- UDP (MNXM1102128; chebi:58223), C9H11N2O12P2, charge -3, SMILES O=C1C=CN([C@@H]2O[C@H](COP(=O)([O-])OP(=O)([O-])[O-])[C@@H](O)[C@H]2O)C(=O)N1
- L-seryl-[protein] (MNXM1091328; rheaG:9863)
- UDP-alpha-D-xylose (MNXM1363954; chebi:57632), C14H20N2O16P2, charge -2, SMILES O=C1C=CN([C@@H]2O[C@H](COP(=O)([O-])OP(=O)([O-])O[C@H]3OC[C@@H](O)[C@H](O)[C@H]3O)[C@@H](O)[C@H]2O)C(=O)N1

The same reaction in each source database:
- Rhea: L-seryl-[protein] + UDP-alpha-D-xylose = 3-O-(beta-D-xylosyl)-L-seryl-[protein] + UDP + H(+)

Names: protein xylosyltransferase
EC numbers: 2.4.2.26 (protein xylosyltransferase)
Source identifiers: Rhea 50192
MetaNetX MNXR169456
